UBR5 ubiquitinates ligand-bound RARA and RXRA when RARA and RXRA are not associated with Nuclear receptor coactivators (NCOAs) (Human).
GO-CAM causal activity model. Organism: Homo sapiens.
Gene products: NCOA3, RARA, RXRA, UBR5

Steps, upstream to downstream:
1. ubiquitin protein ligase activity, enabled by UBR5 [PMID 37478846]
   input: RARA [PMID 37478846]
   occurs in: chromatin [PMID 37478846]
   part of: nuclear protein quality control by the ubiquitin-proteasome system [PMID 37478846]
   directly negatively regulates (-) step 2 (RARA nuclear receptor activity) [PMID 37478846]
2. nuclear receptor activity, enabled by RARA [PMID 2825025]
   occurs in: chromatin [PMID 2825025]
   part of: retinoic acid receptor signaling pathway [PMID 19917671]
   small-molecule activator (+): all-trans-retinoate
   directly positively regulates (+) step 3 (NCOA3 transcription coactivator activity) [PMID 2825025]; step 4 (RXRA nuclear receptor activity) [PMID 2825025]
3. transcription coactivator activity, enabled by NCOA3 [PMID 9267036]
   occurs in: chromatin [PMID 9267036]
   part of: retinoic acid receptor signaling pathway [PMID 9267036]
   removes input for (-) step 1 (UBR5 ubiquitin protein ligase activity) [PMID 9267036]
4. nuclear receptor activity, enabled by RXRA [PMID 9267036]
   occurs in: chromatin [PMID 9267036]
   part of: retinoic acid receptor signaling pathway [PMID 9267036]
   small-molecule activator (+): all-trans-retinoate
   directly positively regulates (+) step 2 (RARA nuclear receptor activity) [PMID 9267036]; step 5 (NCOA3 transcription coactivator activity) [PMID 9267036]
5. transcription coactivator activity, enabled by NCOA3 [PMID 9267036]
   occurs in: chromatin [PMID 9267036]
   part of: retinoic acid receptor signaling pathway [PMID 9267036]
   removes input for (-) step 6 (UBR5 ubiquitin protein ligase activity) [PMID 9267036]
6. ubiquitin protein ligase activity, enabled by UBR5 [PMID 37478846]
   input: RXRA [PMID 37478846]
   occurs in: chromatin [PMID 37478846]
   part of: nuclear protein quality control by the ubiquitin-proteasome system [PMID 37478846]
   directly negatively regulates (-) step 4 (RXRA nuclear receptor activity) [PMID 37478846]